8p23.1 copy number variation syndrome
Organism: Homo sapiens. WikiPathways WP5346.
Classified as: chromosomal deletion syndrome; congenital diaphragmatic hernia; chromosomal duplication syndrome; disease pathway

Pathways of relevant genes on the chromosome 8p23.1 duplication / deletion syndrome. Patients with a deletion often suffer from diaphragmatic hernia (CDH) and cardiac defects.

How the pathway is wired (the order is not curated; it follows the arrows of the diagram):
1. SLBP inhibits ERI1 (PMID 14536070)
2. ERI1 binds Involved in histone regulation (PMID 14536070)
3. ERI1 binds Mg²⁺ (https://www.uniprot.org/uniprotkb/Q8IV48/entry)
4. Talazoparib inhibits TNKS (PMID 33361107)
5. TNKS stimulates [Proteasome degradation] (PMID 23622245)
6. TNKS binds SLC2A4 (PMID 10988299)
7. TNKS inhibits TERF1 (PMID 11739745)
8. TNKS stimulates NUMA1 (PMID 16076287)
9. TNKS binds AXIN1 (PMID 19759537)
10. TNKS stimulates HEPACAM2 (PMID 22864114)
11. SLC2A4 stimulates Vesicle traficking (PMID 10988299)
12. TERF1 stimulates Telomere shortening (PMID 11739745)
13. NUMA1 stimulates Spindle pole assembly (PMID 16076287)
14. AXIN1 inhibits [WNT signaling] (PMID 19759537)
15. HEPACAM2 stimulates Prometaphase (PMID 22864114)
16. CLDN23 leads to Tight junction (https://www.uniprot.org/uniprotkb/Q96B33/entry)
17. MFHAS1 stimulates TLR2 (PMID 26599367)
18. MFHAS1 stimulates HSPD1 (PMID 24286120)
19. MFHAS1 inhibits TLR4 (PMID 28609714)
20. MFHAS1 stimulates (MAPK1, MAPK3, RAF1) (PMID 23327923)
21. TLR2 stimulates M1 macrophage polarization (PMID 28471450)
22. TLR2 stimulates [p38 MAPK signaling pathway] (PMID 28471450)
23. TLR4 stimulates AP-1 (PMID 28609714)
24. PPP1R3B leads to Probably involved in glycogen breakdown (https://www.uniprot.org/uniprotkb/Q86XI6/entry)
25. XKR6 leads to Unknown function
26. PINX1 (SOX7) binds TERT (PMID 15381700)
27. PINX1 (SOX7) binds MCRS1 (PMID 15044100)
28. PINX1 (SOX7) binds TERF1 (PMID 19265708)
29. TERF1 binds Telomeres (PMID 19265708)
30. PRSS51 leads to Unknown function (https://www.uniprot.org/uniprotkb/Q6UWB4/entry)
31. C8orf74 leads to Unknown function
32. PRSS55 leads to Unknown function (https://www.uniprot.org/uniprotkb/Q6UWB4/entry)
33. RP1L1 stimulates Differentiation of photo-receptor cells (https://www.uniprot.org/uniprotkb/Q8IWN7/entry; PMID 12724644)
34. ([thioredoxin]-disulfide, L-methionyl-[protein], H₂O) is converted to ([thioredoxin]-dithiol, L-methionyl-(S)-S-oxide-[protein]) (catalysed by MSRA; Rhea 14217)
35. CTNNB1 is converted to degradation (stimulated by SOX7; PMID 18819930)
36. CTNNB1 stimulates [Beta-catenin independent WNT signaling] (PMID 18819930)
37. XAV939 binds AXIN1 (PMID 19759537)
38. RNA is converted to degradation (catalysed by ERI1; PMID 14536070)
39. (NAD+, L-aspartyl) is converted to (nicotinamide, 4-O-(ADP-D-ribosyl)-L-aspartyl residue) (catalysed by TNKS; PMID 19759537)
40. CTSD stimulates CTSB (PMID 8759615)
41. CTSB cleaves MEPE (PMID 12220505)
42. CTSB binds CSTA (PMID 9585570)
43. CTSB binds S100A10 (PMID 10777578)
44. C8orf49 leads to Unknown function
45. GATA4 binds TBX5 (PMID 27984724)
46. GATA4 stimulates BMP1 (PMID 15329343)
47. GATA4 stimulates SGPL1 (PMID 15734735)
48. TBX5 binds Cardiac-super-enhancers Cardiac development (PMID 27984724)
49. BMP1 stimulates Cardiac specific gene expression (PMID 15329343)
50. SGPL1 inhibits [Sphingolipid metabolism] (PMID 15734735)
51. NEIL2 leads to [Base excision repair] (PMID 14521990)
52. BLK stimulates NKX6-1 (PMID 19667185)
53. BLK stimulates PDX1 (PMID 19667185)
54. NKX6-1 stimulates Insulin secretion (https://www.uniprot.org/uniprotkb/P51451/entry)
55. PDX1 stimulates Insulin secretion (https://www.uniprot.org/uniprotkb/P51451/entry)
56. FAM167A leads to Unknown function
57. MTMR9 stimulates MTMR6 (PMID 19038970)
58. MTMR9 stimulates MTMR8 (PMID 22647598)
59. MTMR9 stimulates MTMR7 (PMID 12890864)
60. MTMR8 inhibits Autophagy (PMID 22647598)
61. SLC35G5 leads to Sugar and nucleotide transporter (PMID 23506892)
62. C8orf12 (FAM167A-AS1) leads to Unknown function
63. DEFB135 leads to Antibacterial activity
64. DEFB136 binds Lipopolysaccharide (PMID 34481960)
65. DEFB134 leads to Antibacterial activity
66. CGAS is converted to CGAS (catalysed by BLK; PMID 30356214)
67. 2'-deoxyribonucleotide-(2'- deoxyribose 5'-phosphate)- 2'-deoxyribonucleotide-DNA is converted to (H⁺, 3'-end 2'-deoxyribonucleotide- (2,3-dehydro-2,3-deoxyribose 5'-phosphate)-DNA, 5'-end 5'-monophospho- 2'-deoxyribonucleoside-DNA) (catalysed by NEIL2; Rhea 66592)
68. FCGR2A is converted to FCGR2A (catalysed by BLK; PMID 8756631)
69. FCGR2B is converted to FCGR2B (catalysed by BLK; PMID 8756631)
70. FCGR2C is converted to FCGR2C (catalysed by BLK; PMID 8756631)
71. (NADPH, 2 (2E,6E)-farnesyl diphosphate, H⁺) is converted to (Squalene, NADP+, Diphosphate) (catalysed by FDFT1; Rhea 32295; PMID 10896663)
72. (L-tyrosyl-[protein], ATP) is converted to (ADP, O-phospho-L-tyrosyl-[protein], H⁺) (catalysed by BLK; Rhea 10596; PMID 30356214)

Members (56): TERF1, CTNNB1, MFHAS1, PPP1R3B, CSTA, MTMR6, MTMR7, TBX5, SGPL1, NKX6-1, PRSS51, C8orf49, GATA4, HEPACAM2, FAM167A, MCRS1, MEPE, C8orf74, MTMR9, TLR2, MTMR8, TNKS, XKR6, TLR4, RP1L1, BMP1, CLDN23, SLC35G5, BLK, NEIL2, MSRA, MAPK1, FDFT1, SLC2A4, DEFB136, FCGR2A, CTSB, NUMA1, SOX7, TERT, FCGR2B, MAPK3, ERI1, FAM167A-AS1, S100A10, FCGR2C, CTSD, SLBP, RAF1, AXIN1, PRSS55, PDX1, HSPD1, CGAS, DEFB135, DEFB134

Compounds: ADP (CHEBI:456216), [thioredoxin]-disulfide (ChEBI 50058), L-methionyl-[protein] (ChEBI 16044), NADPH (ChEBI 57783), [thioredoxin]-dithiol (ChEBI 44120), Lipopolysaccharide (HMDB0254119), 2'-deoxyribonucleotide-(2'- deoxyribose 5'-phosphate)- 2'-deoxyribonucleotide-DNA (ChEBI 167181), L-tyrosyl-[protein] (ChEBI 46858), H₂O (ChEBI 15377), nicotinamide (CHEBI:17154), O-phospho-L-tyrosyl-[protein] (ChEBI 82620), Talazoparib (ChEMBL compound 3137320), H⁺ (CHEBI:15378), Squalene (ChEBI 15440), Mg²⁺ (CHEBI:18420), NAD+ (CHEBI:15846), ATP (CHEBI:30616), H⁺ (ChEBI 15378), NADP+ (ChEBI 58349), Diphosphate (ChEBI 33019), 2 (2E,6E)-farnesyl diphosphate (ChEBI 175763), 3'-end 2'-deoxyribonucleotide- (2,3-dehydro-2,3-deoxyribose 5'-phosphate)-DNA (ChEBI 157695), L-methionyl-(S)-S-oxide-[protein] (ChEBI 29950), 4-O-(ADP-D-ribosyl)-L-aspartyl residue (CHEBI:138102), RNA (CHEBI:33697), XAV939 (Wikidata Q27132250), 5'-end 5'-monophospho- 2'-deoxyribonucleoside-DNA (ChEBI 136412), L-aspartyl (CHEBI:29958)

Linked pathways: Proteasome degradation; WNT signaling; p38 MAPK signaling pathway; Beta-catenin independent WNT signaling; Base excision repair; Sphingolipid metabolism
Diagram labels: chr8:8,098,990
References:
- Zou J et al. (2009) MTMR9 increases MTMR6 enzyme activity, stability, and role in apoptosis. J Biol Chem. PMID 19038970
- Yang YQ et al. (2013) GATA4 loss-of-function mutations underlie familial tetralogy of fallot. Hum Mutat. PMID 24000169
- Ryan K et al. (2021) Dissecting the molecular determinants of clinical PARP1 inhibitor selectivity for tankyrase1. J Biol Chem. PMID 33361107
- Lee KH et al. (2004) SMAD-mediated modulation of YY1 activity regulates the BMP response and cardiac-specific expression of a GATA4/5/6-dependent chick Nkx2.5 enhancer. Development. PMID 15329343
- Ang YS et al. (2016) Disease Model of GATA4 Mutation Reveals Transcription Factor Cooperativity in Human Cardiogenesis. Cell. PMID 27984724
- Zhang B et al. (2009) Silencing PinX1 compromises telomere length maintenance as well as tumorigenicity in telomerase-positive human cancer cells. Cancer Res. PMID 19117989
- Wang HH et al. (2018) High Glucose Stimulates Expression of MFHAS1 to Mitigate Inflammation via Akt/HO-1 Pathway in Human Umbilical Vein Endothelial Cells. Inflammation. PMID 29168081
- Maekawa M et al. (2014) Sequential breakdown of 3-phosphorylated phosphoinositides is essential for the completion of macropinocytosis. Proc Natl Acad Sci U S A. PMID 24591580
- Shi Q et al. (2017) MFHAS1 suppresses TLR4 signaling pathway via induction of PP2A C subunit cytoplasm translocation and inhibition of c-Jun dephosphorylation at Thr239. Mol Immunol. PMID 28609714
- Yuan K et al. (2009) PinX1 is a novel microtubule-binding protein essential for accurate chromosome segregation. J Biol Chem. PMID 19553660
- Dominski Z et al. (2003) A 3' exonuclease that specifically interacts with the 3' end of histone mRNA. Mol Cell. PMID 14536070
- Senda Y et al. (2016) C-terminal Src kinase-mediated EPIYA phosphorylation of Pragmin creates a feed-forward C-terminal Src kinase activation loop that promotes cell motility. Cancer Sci. PMID 27116701
- Cho-Park PF et al. (2013) Proteasome regulation by ADP-ribosylation. Cell. PMID 23622245
- Borowiec M et al. (2009) Mutations at the BLK locus linked to maturity onset diabetes of the young and beta-cell dysfunction. Proc Natl Acad Sci U S A. PMID 19667185
- Pandit J et al. (2000) Crystal structure of human squalene synthase. A key enzyme in cholesterol biosynthesis. J Biol Chem. PMID 10896663
- Chang W et al. (2005) NuMA is a major acceptor of poly(ADP-ribosyl)ation by tankyrase 1 in mitosis. Biochem J. PMID 16076287
- Friedrichs B et al. (2003) Thyroid functions of mouse cathepsins B, K, and L. J Clin Invest. PMID 12782676
- Dymecki SM et al. (1990) Specific expression of a tyrosine kinase gene, blk, in B lymphoid cells. Science. PMID 2404338
- Sunagawa Y et al. (2010) Cyclin-dependent kinase-9 is a component of the p300/GATA4 complex required for phenylephrine-induced hypertrophy in cardiomyocytes. J Biol Chem. PMID 20081228
- Chi NW et al. (2000) Tankyrase is a golgi-associated mitogen-activated protein kinase substrate that interacts with IRAP in GLUT4 vesicles. J Biol Chem. PMID 10988299
- Tanaka H et al. (2006) Pragmin, a novel effector of Rnd2 GTPase, stimulates RhoA activity. J Biol Chem. PMID 16481321
- Yau JL et al. (2003) Dehydroepiandrosterone 7-hydroxylase CYP7B: predominant expression in primate hippocampus and reduced expression in Alzheimer's disease. Neuroscience. PMID 14521990
- Huang SM et al. (2009) Tankyrase inhibition stabilizes axin and antagonizes Wnt signalling. Nature. PMID 19759537
- Weaver KL et al. (2014) NACK is an integral component of the Notch transcriptional activation complex and is critical for development and tumorigenesis. Cancer Res. PMID 25038227
- Kumkhaek C et al. (2013) MASL1 induces erythroid differentiation in human erythropoietin-dependent CD34+ cells through the Raf/MEK/ERK pathway. Blood. PMID 23327923
- Song Z (2013) Roles of the nucleotide sugar transporters (SLC35 family) in health and disease. Mol Aspects Med. PMID 23506892
- Zhong J et al. (2015) MFHAS1 Is Associated with Sepsis and Stimulates TLR2/NF-κB Signaling Pathway Following Negative Regulation. PLoS One. PMID 26599367
- Lecointre C et al. (2018) Dimerization of the Pragmin Pseudo-Kinase Regulates Protein Tyrosine Phosphorylation. Structure. PMID 29503074
- Lee Y et al. (1998) The cardiac tissue-restricted homeobox protein Csx/Nkx2.5 physically associates with the zinc finger protein GATA4 and cooperatively activates atrial natriuretic factor gene expression. Mol Cell Biol. PMID 9584153
- Bowne SJ et al. (2003) Characterization of RP1L1, a highly polymorphic paralog of the retinitis pigmentosa 1 (RP1) gene. Mol Vis. PMID 12724644
- Guo R et al. (2002) Inhibition of MEPE cleavage by Phex. Biochem Biophys Res Commun. PMID 12220505
- Liu H et al. (2018) Nuclear cGAS suppresses DNA repair and promotes tumorigenesis. Nature. PMID 30356214
- Mochizuki Y et al. (2003) Characterization of myotubularin-related protein 7 and its binding partner, myotubularin-related protein 9. Proc Natl Acad Sci U S A. PMID 12890864
- Oskouian B et al. (2005) Regulation of sphingosine-1-phosphate lyase gene expression by members of the GATA family of transcription factors. J Biol Chem. PMID 15734735
- Liu H et al. (2021) Soluble expression and purification of human β-defensin DEFB136 in Escherichia coli and identification of its bioactivity. Protein Expr Purif. PMID 34481960
- Zou J et al. (2012) Myotubularin-related protein (MTMR) 9 determines the enzymatic activity, substrate specificity, and role in autophagy of MTMR8. Proc Natl Acad Sci U S A. PMID 22647598
- Mai J et al. (2000) Human procathepsin B interacts with the annexin II tetramer on the surface of tumor cells. J Biol Chem. PMID 10777578
- Dihanich S et al. (2014) GTP binding controls complex formation by the human ROCO protein MASL1. FEBS J. PMID 24286120
- Lourenço D et al. (2011) Loss-of-function mutation in GATA4 causes anomalies of human testicular development. Proc Natl Acad Sci U S A. PMID 21220346
- Bewarder N et al. (1996) In vivo and in vitro specificity of protein tyrosine kinases for immunoglobulin G receptor (FcgammaRII) phosphorylation. Mol Cell Biol. PMID 8756631
- Ozaki Y et al. (2012) Poly-ADP ribosylation of Miki by tankyrase-1 promotes centrosome maturation. Mol Cell. PMID 22864114
- Banik SS et al. (2004) Characterization of interactions between PinX1 and human telomerase subunits hTERT and hTR. J Biol Chem. PMID 15381700
- van der Stappen JW et al. (1996) Activation of cathepsin B, secreted by a colorectal cancer cell line requires low pH and is mediated by cathepsin D. Int J Cancer. PMID 8759615
- Yoo JE et al. (2009) Human PinX1 mediates TRF1 accumulation in nucleolus and enhances TRF1 binding to telomeres. J Mol Biol. PMID 19265708
- Guo L et al. (2008) Sox7 Is an independent checkpoint for beta-catenin function in prostate and colon epithelial cells. Mol Cancer Res. PMID 18819930
- Tretter T et al. (2003) Mimicry of pre-B cell receptor signaling by activation of the tyrosine kinase Blk. J Exp Med. PMID 14662906
- Ritonja A et al. (1985) Amino acid sequence of human liver cathepsin B. FEBS Lett. PMID 3972105
- Cook BD et al. (2002) Role for the related poly(ADP-Ribose) polymerases tankyrase 1 and 2 at human telomeres. Mol Cell Biol. PMID 11739745
- Estrada S et al. (1998) The role of Gly-4 of human cystatin A (stefin A) in the binding of target proteinases. Characterization by kinetic and equilibrium methods of the interactions of cystatin A Gly-4 mutants with papain, cathepsin B, and cathepsin L. Biochemistry. PMID 9585570
- Song H et al. (2004) Human MCRS2, a cell-cycle-dependent protein, associates with LPTS/PinX1 and reduces the telomere length. Biochem Biophys Res Commun. PMID 15044100
- Zhong J et al. (2017) Ubiquitylation of MFHAS1 by the ubiquitin ligase praja2 promotes M1 macrophage polarization by activating JNK and p38 pathways. Cell Death Dis. PMID 28471450